EC 3.5.1.33: N-acetylglucosamine deacetylase

Reaction catalysed:
- N-acetyl-D-glucosamine + H2O = D-glucosamine + acetate
Class: Hydrolases (EC 3.-.-.-) > Acting on carbon-nitrogen bonds, other than peptide bonds (EC 3.5.-.-) > In linear amides (EC 3.5.1.-)
Rhea reactions: N-acetyl-D-glucosamine + H2O = D-glucosamine + acetate (RHEA:20593)
